MtlR regulon
Oceanobacillus iheyensis HTE831, RegPrecise 3

Biological process: Mannitol utilization
Effector: MtlA, mannitol-specific enzyme IICB PTS component; HPr, phosphocarrier protein
Regulator family: BglG
Regulator locus tag: OB2602
Regulog: MtlR - Bacillales
Regulator type: Transcription factor
Regulation mode: activator
Size: 4 genes in 1 operons
Method: comparative genomics reconstruction; positions are relative to the first gene's start codon

Regulated operons:
Operon mtlA-mtlR-mtlF-mtlD
  Site: TTGGCAAC-(5)-ATTGCCAA at -114 (score 7)
  mtlA (OB2603): PTS system, mannitol-specific IIC component (EC 2.7.1.69) / PTS system, mannitol-specific IIB component (EC 2.7.1.69)
  mtlR (OB2602): Transcriptional activator of mannitol metabolism, BglG family
  mtlF (OB2601): PTS system, mannitol-specific IIA component (EC 2.7.1.69)
  mtlD (OB2600): Mannitol-1-phosphate 5-dehydrogenase (EC 1.1.1.17)
